Reaction: alpha-maltopentaose (MNXM1104039) [side 1] = alpha-maltopentaose (MNXM1104039) [side 2]
Mass and charge balanced. Transport between compartments.
Compounds:
- alpha-maltopentaose (MNXM1104039; chebi:61952), C30H52O26, charge 0, SMILES OC[C@H]1O[C@H](O[C@H]2[C@H](O)[C@@H](O)[C@@H](O[C@H]3[C@H](O)[C@@H](O)[C@@H](O[C@H]4[C@H](O)[C@@H](O)[C@@H](O[C@H]5[C@H](O)[C@@H](O)[C@@H](O)O[C@@H]5CO)O[C@@H]4CO)O[C@@H]3CO)O[C@@H]2CO)[C@H](O)[C@@H](O)[C@@H]1O

The same reaction in each source database:
- BiGG: Maltopentaose [model boundary] = Maltopentaose [extracellular]
- BiGG: Maltopentaose [periplasm] = Maltopentaose [extracellular]
- ModelSEED: Maltopentaose [inside] = Maltopentaose [outside]

Names: Maltopentaose exchange; MaltopentaoseMaltotriose transport via diffusion (extracellular to periplasm) irreversible; maltopentaoseMaltotriose transport via diffusion (extracellular to periplasm) irreversible; MALTPTtexi; maltopentaoseMaltotriose transport via diffusion irreversible

Source identifiers: BiGG EX_maltpt_e, BiGG MALTPTtexi, ModelSEED rxn08873
MetaNetX MNXR188347
